picrotoxinin
Rhipicephalus microplus, Comparative Toxicogenomics Database, MeSH C022961

Picrotoxinin affects the activity of protein:
- RDL (PMID 24365472)
